oligoribonuclease (orn, PA4951)

Organism: Pseudomonas aeruginosa PAO1
Location: Cytoplasmic
General function: RNA metabolic process, 3',5'-cyclic diguanylic acid metabolic process, negative regulation of single-species biofilm formation
Specific function: phosphotransferase activity, nitrogenous group as acceptor, nucleic acid binding, hydrolase activity, acting on ester bonds, exonuclease activity, 3'-5' exonuclease activity

Reactions
Oligonucleotides + Water => Nucleoside-Monophosphates

Gene Ontology
Function: phosphotransferase activity, nitrogenous group as acceptor; nucleic acid binding; hydrolase activity, acting on ester bonds; exonuclease activity; 3'-5' exonuclease activity
Process: RNA metabolic process; 3',5'-cyclic diguanylic acid metabolic process; negative regulation of single-species biofilm formation